Model of T3-induced hepatic mitophagy
Thyroid hormone induction of mitochondrial activity is coupled to mitophagy via ROS-AMPK-ULK1 signaling. Rohit A Sinha, et al. Autophagy. 2015 Aug;11(8):1341-1357. PMC4590606, F13

Model of T3-induced hepatic mitophagy. T3 increases mitochondrial activity by either increasing mitochondrial fuel delivery via transcription of genes like CPT1A and PDK4 and by increasing mitochondrial biogenesis via PPARGC1A. Increased mitochondrial function leads to increased respiration which in turn causes ROS generation. ROS increases activation of PRKAA1/AMPK via Ca2+-CAMKK2 signaling. PRKAA1/AMPK activation leads to 2 distinct bifurcated pathways with one increasing mitophagy through ULK1 and the other increasing general autophagy such as lipophagy via MTOR suppression. T3 also augment the transcription of key autophagy genes via a still uncharacterized nuclear pathway which may include THR's or other transcription factors. A concurrent increase in both mitophagy and lipophagy may help sustain mitochondrial respiration with lipophagy providing fuel for oxidation and mitophagy helping to maintain homeostatic mitochondrial turnover.

Automatic matches of the figure's words to Homo sapiens gene names (unchecked): ULK1, PRKAA1, RPTOR, CAMKK2, MTOR, SQSTM1, THRB, FOXO1
